naringenin-7-O-glucoside
Rattus norvegicus, Comparative Toxicogenomics Database, MeSH C529068

Naringenin-7-O-glucoside results in increased expression of protein:
- Mapk1, Mapk3, Nfe2l2, Nqo1 (PMID 18652870)

Naringenin-7-O-glucoside results in increased expression of mRNA:
- Gclc, Gclm (PMID 18652870)

Interactions in context:
- naringenin-7-O-glucoside inhibits the reaction [Dietary Fats results in decreased activity of CAT protein] (PMID 30372826)
- naringenin-7-O-glucoside inhibits the reaction [Dietary Fats results in decreased expression of UCP1 mRNA] (PMID 30372826)

Effects on cell and tissue processes:
- naringenin-7-O-glucoside inhibits the reaction [Dietary Fats results in increased lipid oxidation], in Serum (PMID 30372826)
- naringenin-7-O-glucoside inhibits the reaction [[Dietary Fats results in increased lipid oxidation] which results in increased abundance of Thiobarbituric Acid Reactive Substances], in Serum (PMID 30372826)
- naringenin-7-O-glucoside inhibits the reaction [Dietary Fats results in increased negative regulation of superoxide dismutase activity], in Erythrocytes (PMID 30372826)
